A drug

## Properties
Formula: C19H24N2O. HCl
Exact mass: 332.1655
Mol weight: 332.87

## Efficacy
Antidepressant, Serotonin-noradrenaline reuptake inhibitor (SNRI)

## Targets
SLC6A4 (HTT)
SLC6A2 (NAT1)

## Pathways of the targets
Synaptic vesicle cycle (hsa04721)
Serotonergic synapse (hsa04726)

## Class
Neuropsychiatric agent
DG01728  Tricyclic antidepressant

Name of this drug: Imipraminoxide hydrochloride
KEGG drug D08072
Also called: Elepsin (TN)

## Classification
Drug groups > Neuropsychiatric agent > DG01728  Tricyclic antidepressant > DG01542  Imipraminoxide
Target-based classification of drugs > Transporters > Solute carrier family > SLC6 > SLC6A2 (NAT1)
Target-based classification of drugs > Transporters > Solute carrier family > SLC6 > SLC6A4 (HTT)

## Comment
Chemical structure group: DG01542

## Cross-references
CAS: 19864-71-2
PubChem: 96024763
LigandBox: D08072
